# ADIPOQ, adiponectin, C1Q and collagen domain containing (Homo sapiens)

Lipid-related gene in the LIPID MAPS Proteome Database (LMP012348). Gene ID 9370. UniProt Q15848.

Synonyms: ACDC; ADPN; APM1; APM-1; GBP28; ACRP30; ADIPQTL1;
Map Location: 3q27
Summary: This gene is expressed in adipose tissue exclusively. It encodes a protein with similarity to collagens X and VIII and complement factor C1q. The encoded protein circulates in the plasma and is involved with metabolic and hormonal processes. Mutations in this gene are associated with adiponectin deficiency. Multiple alternatively spliced variants, encoding the same protein, have been identified. [provided by RefSeq, Apr 2010]
Disease: Adiponectin deficiency (ADPND) [MIM:612556]: A condition that results in very low concentrations of plasma adiponectin Note=The disease is caused by mutations affecting the gene represented in this entry.
Disease: Diabetes mellitus, non-insulin-dependent (NIDDM) [MIM:125853]: A multifactorial disorder of glucose homeostasis caused by a lack of sensitivity to the body's own insulin. Affected individuals usually have an obese body habitus and manifestations of a metabolic syndrome characterized by diabetes, insulin resistance, hypertension and hypertriglyceridemia. The disease results in long-term complications that affect the eyes, kidneys, nerves, and blood vessels. Note=Disease susceptibility is associated with variations affecting the gene represented in this entry.
Function: Important adipokine involved in the control of fat metabolism and insulin sensitivity, with direct anti-diabetic, anti-atherogenic and anti-inflammatory activities. Stimulates AMPK phosphorylation and activation in the liver and the skeletal muscle, enhancing glucose utilization and fatty-acid combustion. Antagonizes TNF-alpha by negatively regulating its expression in various tissues such as liver and macrophages, and also by counteracting its effects. Inhibits endothelial NF-kappa-B signaling through a cAMP-dependent pathway. May play a role in cell growth, angiogenesis and tissue remodeling by binding and sequestering various growth factors with distinct binding affinities, depending on the type of complex, LMW, MMW or HMW
Ptm: HMW complexes are more extensively glycosylated than smaller oligomers. Hydroxylation and glycosylation of the lysine residues within the collagene-like domain of adiponectin seem to be critically involved in regulating the formation and/or secretion of HMW complexes and consequently contribute to the insulin- sensitizing activity of adiponectin in hepatocytes (By similarity)
Ptm: Hydroxylated Lys-33 was not identified in PubMed:16497731, probably due to poor representation of the N-terminal peptide in mass fingerprinting
Ptm: O-glycosylated. Not N-glycosylated. O-linked glycans on hydroxylysines consist of Glc-Gal disaccharides bound to the oxygen atom of post-translationally added hydroxyl groups. Sialylated to varying degrees depending on tissue. Thr-22 appears to be the major site of sialylation. Higher sialylation found in SGBS adipocytes than in HEK fibroblasts. Sialylation is not required neither for heterodimerization nor for secretion. Not sialylated on the glycosylated hydroxylysines. Desialylated forms are rapidly cleared from the circulation
Similarity: Contains 1 C1q domain. {ECO:0000255 PROSITE- ProRule:PRU00368}.
Similarity: Contains 1 collagen-like domain
Subcellular Location: Secreted.
Subunit: Homomultimer. Forms trimers, hexamers and 12- to 18-mers. The trimers (low molecular weight complexes / LMW) are assembled via non-covalent interactions of the collagen-like domains in a triple helix and hydrophobic interactions within the globular C1q domain. Several trimers can associate to form disulfide-linked hexamers (middle molecular weight complexes / MMW) and larger complexes (higher molecular weight / HMW). The HMW-complex assembly may rely additionally on lysine hydroxylation and glycosylation. LMW, MMW and HMW complexes bind to HBEGF, MMW and HMW complexes bind to PDGFB, and HMW complex binds to FGF2. Interacts with CTRP9A via the C1q domain (heterotrimeric complex) (By similarity)
Tissue Specificity: Synthesized exclusively by adipocytes and secreted into plasma.
KEGG pathways: AMPK signaling pathway; Adipocytokine signaling pathway; Non-alcoholic fatty liver disease (NAFLD); PPAR signaling pathway; Type II diabetes mellitus
Reactome pathways: Developmental Biology; Transcriptional regulation of white adipocyte differentiation
GO function: cytokine activity (NAS); hormone activity (IDA); identical protein binding (TAS); protein homodimerization activity (IPI); receptor binding (ISS); sialic acid binding (IDA)
GO process: adiponectin-activated signaling pathway (IEA); brown fat cell differentiation (ISS); cellular response to cAMP (IEA); cellular response to drug (ISS); cellular response to epinephrine stimulus (IEA); cellular response to insulin stimulus (ISS); circadian rhythm (IEA); detection of oxidative stress (ISS); fatty acid beta-oxidation (ISS); fatty acid oxidation (ISS); generation of precursor metabolites and energy (TAS); glucose homeostasis (ISS); glucose metabolic process (ISS); low-density lipoprotein particle clearance (IDA); membrane depolarization (IEA); membrane hyperpolarization (IEA); negative regulation of DNA biosynthetic process (IDA); negative regulation of ERK1 and ERK2 cascade (IDA); negative regulation of I-kappaB kinase/NF-kappaB signaling (IDA); negative regulation of MAP kinase activity (ISS); negative regulation of blood pressure (IDA); negative regulation of cell migration (ISS); negative regulation of fat cell differentiation (IDA); negative regulation of gluconeogenesis (ISS); negative regulation of granulocyte differentiation (IDA); negative regulation of heterotypic cell-cell adhesion (IDA); negative regulation of hormone secretion (IEA); negative regulation of inflammatory response (ISS); negative regulation of intracellular protein transport (IDA); negative regulation of low-density lipoprotein particle receptor biosynthetic process (IDA); negative regulation of macrophage derived foam cell differentiation (IDA); negative regulation of macrophage differentiation (IDA); negative regulation of metanephric mesenchymal cell migration (ISS); negative regulation of phagocytosis (IDA); negative regulation of platelet-derived growth factor receptor signaling pathway (IDA); negative regulation of platelet-derived growth factor receptor-alpha signaling pathway (ISS); negative regulation of protein autophosphorylation (IDA); negative regulation of receptor binding (IDA); negative regulation of smooth muscle cell migration (IDA); negative regulation of smooth muscle cell proliferation (IDA); negative regulation of synaptic transmission (IDA); negative regulation of transcription, DNA-templated (IDA); negative regulation of tumor necrosis factor production (IDA); negative regulation of tumor necrosis factor-mediated signaling pathway (IDA); positive regulation of I-kappaB kinase/NF-kappaB signaling (ISS); positive regulation of blood pressure (IEA); positive regulation of cAMP-dependent protein kinase activity (IDA); positive regulation of cellular protein metabolic process (IDA); positive regulation of cholesterol efflux (IDA); positive regulation of fatty acid metabolic process (ISS); positive regulation of glucose import (ISS); positive regulation of glycogen (starch) synthase activity (ISS); positive regulation of interleukin-8 production (IDA); positive regulation of metanephric glomerular visceral epithelial cell development (ISS); positive regulation of monocyte chemotactic protein-1 production (IDA); positive regulation of myeloid cell apoptotic process (IDA); positive regulation of peptidyl-tyrosine phosphorylation (IEA); positive regulation of protein kinase A signaling (IDA); positive regulation of protein phosphorylation (IDA); positive regulation of renal albumin absorption (IDA); positive regulation of signal transduction (ISS); protein heterotrimerization (IEA); protein homooligomerization (ISS); protein localization to plasma membrane (IDA); regulation of glucose metabolic process (IDA); response to activity (IEA); response to ethanol (IEA); response to glucocorticoid (IEA); response to glucose (ISS); response to hypoxia (IEA); response to linoleic acid (IEA); response to nutrient (IEA); response to sucrose (IEA); response to tumor necrosis factor (IDA)
GO component: cell surface (IDA); collagen trimer (IEA); endoplasmic reticulum (ISS); extracellular region (TAS); extracellular space (IDA); extracellular vesicular exosome (IDA)
Domains: Adiponectin; Collagen triple helix repeat; Complement C1q protein; Tumour necrosis factor-like domain